RHEA:43472: (4Z,7Z,10Z,13Z,16Z,19Z)-docosahexaenoate + O2 = 14-hydroperoxy-(4Z,7Z,10Z,12E,16Z,19Z)-docosahexaenoate

Left side:
- (4Z,7Z,10Z,13Z,16Z,19Z)-docosahexaenoate: CHEBI:77016; formula C22H31O2, charge -1; SMILES CC/C=C\C/C=C\C/C=C\C/C=C\C/C=C\C/C=C\CCC(=O)[O-]
- O2 [dioxygen]: CHEBI:15379; formula O2, charge 0; SMILES O=O
Right side:
- 14-hydroperoxy-(4Z,7Z,10Z,12E,16Z,19Z)-docosahexaenoate [14-HPDHE(1−)]: CHEBI:83336; formula C22H31O4, charge -1; SMILES CC/C=C\C/C=C\CC(/C=C/C=C\C/C=C\C/C=C\CCC(=O)[O-])OO
Reaction SMILES (left to right): CC/C=C\C/C=C\C/C=C\C/C=C\C/C=C\C/C=C\CCC(=O)[O-].O=O>>CC/C=C\C/C=C\CC(/C=C/C=C\C/C=C\C/C=C\CCC(=O)[O-])OO
Status: approved, chemically balanced.
General form of 1 reaction(s):
- (4Z,7Z,10Z,13Z,16Z,19Z)-docosahexaenoate + O2 = (14S)-hydroperoxy-(4Z,7Z,10Z,12E,16Z,19Z)-docosahexaenoate (RHEA:41332)

Enzymes curated in Swiss-Prot (4 proteins, 4 organisms):
- Homo sapiens (Human): ALOX12B, Arachidonate 12-lipoxygenase, 12R-type (O75342; physiological direction left-to-right; experimental; PMID:9837935)
- Sus scrofa (Pig): ALOX15, Polyunsaturated fatty acid lipoxygenase ALOX15 (P16469; physiological direction left-to-right; experimental; PMID:19324874)
- Mus musculus (Mouse): Alox12b, Arachidonate 12-lipoxygenase, 12R-type (O70582; physiological direction left-to-right; by similarity)
- Rattus norvegicus (Rat): Alox12b, Arachidonate 12-lipoxygenase, 12R-type (Q2KMM4; physiological direction left-to-right; by similarity)

Literature: PMID:9837935, PMID:19324874
